12 reactions in ModelSEED biochemistry, ordered through shared intermediates.

1. rxn23172 | RXN-12777.c | Malonyl-CoA + Malonyl-acyl-carrierprotein- + a gamma linolenoyl [acp] <=> CO2 + ACP + 3-oxo-dihomo gamma linolenoyl-[acp]
2. rxn23280 | RXN-12968.c | H+ + 3-oxo-dihomo gamma linolenoyl-[acp] + NADH-P-OR-NOP <=> 3-hydroxy-dihomo gamma linolenoyl [acp] + NAD-P-OR-NOP | EC 1.1.1.100
3. rxn23281 | RXN-12969.c | 3-hydroxy-dihomo gamma linolenoyl [acp] <=> H2O + dihomo gamma linolenoyl-2-enoyl [acp] | EC 4.2.1.-
4. rxn23282 | RXN-12971.c | NADH + H+ + dihomo gamma linolenoyl-2-enoyl [acp] <=> NAD + a dihomo gamma linolenoyl [acp] | EC 1.3.1.-
5. rxn25762 | RXN-9673.c | ATP + CoA + Linoleate <=> PPi + AMP + Linoleoyl-CoA | EC 6.2.1.3; dG'0 -3.2 +/- 1.6 kcal/mol (dGPredictor)
6. rxn17121 | delta6-fatty acyl-CoA desaturase | O2 + Linoleoyl-CoA + Donor-H2 <=> 2 H2O + gamma-Linolenoyl-CoA + Acceptor | EC 1.14.19.3
7. rxn45152 | 3-oxo-dihomo gamma linolenoyl-[acp] synthase | H+ + Malonyl-CoA + gamma-Linolenoyl-CoA <=> CoA + CO2 + 3-oxo-dihomo gamma-linolenoyl-CoA
8. rxn41736 | unnamed reaction | H+ + NADH-P-OR-NOP + 3-oxo-dihomo gamma-linolenoyl-CoA <=> NAD-P-OR-NOP + 3-hydroxy-dihomo gamma-linolenoyl-CoA
9. rxn44384 | unnamed reaction | 3-hydroxy-dihomo gamma-linolenoyl-CoA <=> H2O + dihomo gamma-linolenoyl-2-enoyl-CoA | dG'0 0.6 +/- 0.4 kcal/mol (eQuilibrator)
10. rxn46632 | unnamed reaction | NADH + H+ + dihomo gamma-linolenoyl-2-enoyl-CoA => NAD + 8,11,14-Icosatrienoyl-CoA | dG'0 -15.5 +/- 0.4 kcal/mol (eQuilibrator)
11. rxn47041 | unnamed reaction | O2 + 2 H+ + 8,11,14-Icosatrienoyl-CoA + 2 FERROCYTOCHROME-B5 <=> 2 H2O + Arachidonyl-CoA + 2 FERRICYTOCHROME-B5 | EC 1.14.19.44
12. rxn43659 | unnamed reaction | O2 + 2 H+ + Linoleoyl-CoA + 2 FERROCYTOCHROME-B5 <=> 2 H2O + gamma-Linolenoyl-CoA + 2 FERRICYTOCHROME-B5

These steps belong to the MetaCyc pathway arachidonate biosynthesis III (6-desaturase, mammals).
Classes: Arachidonate Biosynthesis; Polyunsaturated Fatty Acid Biosynthesis; Unsaturated Fatty Acid Biosynthesis; Fatty Acid Biosynthesis; Fatty Acid and Lipid Biosynthesis
Contains: γ-linolenate biosynthesis II (animals)